González-Domenech2012_MetabolicNetwork_iCG238 (BioModels MODEL1110130000): Nucleotide Sugar Metabolism
Organism: Blattabacterium cuenoti
1 reaction.

1. _5'-nucleotidase (dTMP) (NTD5), EC 3.1.3.5
   dTMP_C10H13N2O8P + H2O_H2O -> Phosphate_HO4P + Thymidine_C10H14N2O5  (cytosol)